Organism: Homo sapiens
Source: CORUM
Purification: inferred by author
Reference: PMID 14681386

Subunits (80):
- RPL37 (ribosomal protein L37): Large ribosomal subunit protein eL37
- RPS13 (ribosomal protein S13): Small ribosomal subunit protein uS15
- RPL32 (ribosomal protein L32): Large ribosomal subunit protein eL32
- RPS7 (ribosomal protein S7): Small ribosomal subunit protein eS7
- RPS4X (ribosomal protein S4 X-linked): Small ribosomal subunit protein eS4, X isoform
- RPL26 (ribosomal protein L26): Large ribosomal subunit protein uL24
- RPL21 (ribosomal protein L21): Large ribosomal subunit protein eL21
- RPL35 (ribosomal protein L35): Large ribosomal subunit protein uL29
- RPL18 (ribosomal protein L18): Large ribosomal subunit protein eL18
- RPS20 (ribosomal protein S20): Small ribosomal subunit protein uS10
- RPL9 (ribosomal protein L9): Large ribosomal subunit protein uL6
- RPS25 (ribosomal protein S25): Small ribosomal subunit protein eS25
- RPLP2 (ribosomal protein lateral stalk subunit P2): Large ribosomal subunit protein P2
- RPL36A (ribosomal protein L36a): Large ribosomal subunit protein eL42
- RPL34 (ribosomal protein L34): Large ribosomal subunit protein eL34
- RPL12 (ribosomal protein L12): Large ribosomal subunit protein uL11
- RPL30 (ribosomal protein L30): Large ribosomal subunit protein eL30
- RPS11 (ribosomal protein S11): Small ribosomal subunit protein uS17
- RPL23 (ribosomal protein L23): Large ribosomal subunit protein uL14
- RPL13A (ribosomal protein L13a): Large ribosomal subunit protein uL13
- RPS15 (ribosomal protein S15): Small ribosomal subunit protein uS19
- RPL23A (ribosomal protein L23a): Large ribosomal subunit protein uL23
- RPL19 (ribosomal protein L19): Large ribosomal subunit protein eL19
- RPS23 (ribosomal protein S23): Small ribosomal subunit protein uS12
- RPS19 (ribosomal protein S19): Small ribosomal subunit protein eS19
- RPS4Y1 (ribosomal protein S4 Y-linked 1): Small ribosomal subunit protein eS4, Y isoform 1
- RPL3 (ribosomal protein L3): Large ribosomal subunit protein uL3
- RPS27 (ribosomal protein S27): Small ribosomal subunit protein eS27
- RPS21 (ribosomal protein S21): Small ribosomal subunit protein eS21
- UBA52 (ubiquitin A-52 residue ribosomal protein fusion product 1): Ubiquitin-ribosomal protein eL40 fusion protein
- RPL17 (ribosomal protein L17): Large ribosomal subunit protein uL22
- RPS15A (ribosomal protein S15a): Small ribosomal subunit protein uS8
- RPL38 (ribosomal protein L38): Large ribosomal subunit protein eL38
- RPS18 (ribosomal protein S18): Small ribosomal subunit protein uS13
- RPL41 (ribosomal protein L41): Small ribosomal subunit protein eS32
- RPS6 (ribosomal protein S6): Small ribosomal subunit protein eS6
- RPS5 (ribosomal protein S5): Small ribosomal subunit protein uS7
- RPL10A (ribosomal protein L10a): Large ribosomal subunit protein uL1
- RPL31 (ribosomal protein L31): Large ribosomal subunit protein eL31
- RPL28 (ribosomal protein L28): Large ribosomal subunit protein eL28
- RPL4 (ribosomal protein L4): Large ribosomal subunit protein uL4
- RPS3 (ribosomal protein S3): Small ribosomal subunit protein uS3
- RPS9 (ribosomal protein S9): Small ribosomal subunit protein uS4
- FAU (FAU ubiquitin like and ribosomal protein S30 fusion): Ubiquitin-like FUBI-ribosomal protein eS30 fusion protein
- RPL37A (ribosomal protein L37a): Large ribosomal subunit protein eL43
- RPL7 (ribosomal protein L7): Large ribosomal subunit protein uL30
- RPS14 (ribosomal protein S14): Small ribosomal subunit protein uS11
- RPLP0 (ribosomal protein lateral stalk subunit P0): Large ribosomal subunit protein uL10
- RPS10 (ribosomal protein S10): Small ribosomal subunit protein eS10
- RPS28 (ribosomal protein S28): Small ribosomal subunit protein eS28
- RPS8 (ribosomal protein S8): Small ribosomal subunit protein eS8
- RPL15 (ribosomal protein L15): Large ribosomal subunit protein eL15
- RPS27A (ribosomal protein S27a): Ubiquitin-ribosomal protein eS31 fusion protein
- RPS3A (ribosomal protein S3A): Small ribosomal subunit protein eS1
- RPL22 (ribosomal protein L22): Large ribosomal subunit protein eL22
- RPL18A (ribosomal protein L18a): Large ribosomal subunit protein eL20
- RPL10 (ribosomal protein L10): Large ribosomal subunit protein uL16
- RPL13 (ribosomal protein L13): Large ribosomal subunit protein eL13
- RPL35A (ribosomal protein L35a): Large ribosomal subunit protein eL33
- RPS12 (ribosomal protein S12): Small ribosomal subunit protein eS12
- RPL29 (ribosomal protein L29): Large ribosomal subunit protein eL29
- RPSA (ribosomal protein SA): Small ribosomal subunit protein uS2
- RPL24 (ribosomal protein L24): Large ribosomal subunit protein eL24
- RPS16 (ribosomal protein S16): Small ribosomal subunit protein uS9
- RPL8 (ribosomal protein L8): Large ribosomal subunit protein uL2
- RPL5 (ribosomal protein L5): Large ribosomal subunit protein uL18
- RPS24 (ribosomal protein S24): Small ribosomal subunit protein eS24
- RPS26 (ribosomal protein S26): Small ribosomal subunit protein eS26
- RPL11 (ribosomal protein L11): Large ribosomal subunit protein uL5
- RPLP1 (ribosomal protein lateral stalk subunit P1): Large ribosomal subunit protein P1
- RPL14 (ribosomal protein L14): Large ribosomal subunit protein eL14
- RPS2 (ribosomal protein S2): Small ribosomal subunit protein uS5
- RPL36 (ribosomal protein L36): Large ribosomal subunit protein eL36
- RPL27 (ribosomal protein L27): Large ribosomal subunit protein eL27
- RPL27A (ribosomal protein L27a): Large ribosomal subunit protein uL15
- RPL6 (ribosomal protein L6): Large ribosomal subunit protein eL6
- RPS29 (ribosomal protein S29): Small ribosomal subunit protein uS14
- RPS17 (ribosomal protein S17): Small ribosomal subunit protein eS17
- RPL39 (ribosomal protein L39): Large ribosomal subunit protein eL39
- RPL7A (ribosomal protein L7a): Large ribosomal subunit protein eL8

Complex: Ribosome, cytoplasmic
Since the authors did not specify RPS4Y, we used isoform RPS4Y1
Functions: cytoplasm; translation
